EC 4.2.1.59, 3-hydroxyoctanoyl-[acyl-carrier-protein] dehydratase (SABIO-RK enzyme)
Other names: (3R)-3-hydroxyoctanoyl-[acyl-carrier protein] hydro-lyase (oct-2-enoyl-[acyl-carrier protein]-forming); D-3-hydroxyoctanoyl-[acyl carrier protein] dehydratase; D-3-hydroxyoctanoyl-acyl carrier protein dehydratase; beta-hydroxyoctanoyl-acyl carrier protein dehydrase; beta-hydroxyoctanoyl thioester dehydratase; beta-hydroxyoctanoyl-ACP-dehydrase; (3R)-3-hydroxyoctanoyl-[acyl-carrier-protein] hydro-lyase; (3R)-3-hydroxyoctanoyl-[acyl-carrier-protein] hydro-lyase (oct-2-enoyl-[acyl-carrier protein]-forming)
Class: Lyases > Carbon-oxygen lyases > Hydro-lyases

Reactions measured:
- (3R)-3-Hydroxypalmitoyl-[acyl-carrier protein] <-> H2O + 2-Hexadecenoyl-[acyl-carrier protein]
- (3R)-3-Hydroxyoctanoyl-[acyl-carrier protein] <-> H2O + trans-Oct-2-enoyl-[acp]
- (3R)-3-Hydroxypalmitoyl-[acyl-carrier protein] <-> H2O + trans-Hexadec-2-enoyl-[acp]
- (3R)-3-Hydroxytetradecanoyl-[acyl-carrier protein] <-> H2O + trans-Tetradec-2-enoyl-[acp]
- H2O + Crotonoyl-CoA <-> 3-Hydroxybutanoyl-CoA
- (3R)-3-Hydroxybutanoyl-[acyl-carrier protein] <-> H2O + But-2-enoyl-[acyl-carrier protein]
- (R)-3-Hydroxyhexanoyl-[acp] <-> H2O + trans-Hex-2-enoyl-[acp]
- (3R)-3-Hydroxydecanoyl-[acyl-carrier protein] <-> H2O + trans-Dec-2-enoyl-[acp]
- (R)-3-Hydroxydodecanoyl-[acp] <-> H2O + trans-Dodec-2-enoyl-[acp]